EC 6.3.2.41: N-acetylaspartylglutamate synthase

Reaction catalysed:
- N-acetyl-L-aspartate + L-glutamate + ATP = N-acetyl-L-aspartyl-L-glutamate + ADP + phosphate + H(+)
Other names: NAAGS; NAAG synthetase; N-acetylaspartylglutamate synthetase
Comments:
- The enzyme, found in animals, produces the neurotransmitter N-acetyl-L-aspartyl-L-glutamate.
- One isoform also has the activity of EC 6.3.1.17, while another isoform has the activity of EC 6.3.2.42.
- Formerly EC 6.3.2.n6.
Class: Ligases (EC 6.-.-.-) > Forming carbon-nitrogen bonds (EC 6.3.-.-) > Acid--amino-acid ligases (peptide synthases) (EC 6.3.2.-)
Rhea reactions: N-acetyl-L-aspartate + L-glutamate + ATP = N-acetyl-L-aspartyl-L-glutamate + ADP + phosphate + H(+) (RHEA:40035)
Cofactors recorded on its proteins: Mg(2+) (6), Mn(2+) (6)

Swiss-Prot proteins (6 in 4 organisms):
- Bos taurus (Bovine): RIMKLB (Q0VCE9)
- Danio rerio (Zebrafish) (Brachydanio rerio): rimklb (Q66HZ2)
- Homo sapiens (Human): RIMKLA (Q8IXN7), RIMKLB (Q9ULI2)
- Mus musculus (Mouse): Rimkla (Q6PFX8), Rimklb (Q80WS1)
